Caption: Rat brain atlas; 6-hydroxydopamine (6-OHDA) Parkinson’s Disease (PD) models are made by administering 6-OHDA into nigrostriatal pathway, in this case the medial forebrain bundle (mfb). From 6-14 days post lesioning, the dopaminergic cells in the striatum (Caudate Putamen CPu) degenerate. Figure adapted from .
Paper: Bilateral Intracranial Beta Activity During Forced and Spontaneous Movements in a 6-OHDA Hemi-PD Rat Model. Soheil Mottaghi, et al. Front Neurosci. 2021;15:700672. PMC8397450, F1
Pathway figure: Bilateral Intracranial Beta Activity During Forced and Spontaneous Movements in a 6-OHDA Hemi-PD Rat Model
